Reaction: D-galactose + alpha-D-glucose 1-phosphate = solabiose + phosphate
Mass and charge balanced.
Compounds:
- D-galactose (MNXM1108176; chebi:4139), C6H12O6, charge 0, SMILES OC[C@H]1OC(O)[C@H](O)[C@@H](O)[C@H]1O
- alpha-D-glucose 1-phosphate (MNXM1364214; chebi:58601), C6H11O9P, charge -2, SMILES O=P([O-])([O-])O[C@H]1O[C@H](CO)[C@@H](O)[C@H](O)[C@H]1O
- solabiose (MNXM1118786; chebi:155139), C12H22O11, charge 0, SMILES OC[C@H]1OC(O)[C@H](O)[C@@H](O[C@@H]2O[C@H](CO)[C@@H](O)[C@H](O)[C@H]2O)[C@H]1O
- phosphate (MNXM9; chebi:43474), HO4P, charge -2, SMILES [H]OP(=O)([O-])[O-]

The same reaction in each source database:
- KEGG: Solabiose + Orthophosphate <=> D-Galactose + D-Glucose 1-phosphate
- Rhea: solabiose + phosphate = D-galactose + alpha-D-glucose 1-phosphate

Names: solabiose:phosphate alpha-D-glucosyltransferase; solabiose phosphorylase
EC numbers: 2.4.1.389 (solabiose phosphorylase)
Source identifiers: KEGG R13002, Rhea 74239
MetaNetX MNXR202064
